Curated chemical-gene interactions, Comparative Toxicogenomics Database (part 8 of 12)
Organism: Mus musculus

- the compound promotes the reaction [Cocaine results in decreased phosphorylation of TH protein] (PMID 23499958)
- the compound inhibits the reaction [Dietary Fats results in increased expression of THRA mRNA] (PMID 27260466)
- the compound inhibits the reaction [Dextran Sulfate results in decreased expression of TIMP3 mRNA] (PMID 24548422)
- the compound inhibits the reaction [Aluminum Chloride results in decreased expression of TJP1 mRNA] (PMID 35156769)
- the compound inhibits the reaction [Aluminum Chloride results in decreased expression of TJP1 protein] (PMID 34614429, 35156769)
- dorsomorphin inhibits the reaction [the compound inhibits the reaction [Morphine results in increased expression of TLR4 protein]] (PMID 24756886)
- the compound inhibits the reaction [lipopolysaccharide, Escherichia coli O111 B4 results in increased expression of TLR4 protein] (PMID 24802390)
- the compound inhibits the reaction [Lipopolysaccharides promotes the reaction [TLR4 protein binds to TLR4 protein]] (PMID 22118570)
- the compound inhibits the reaction [Morphine results in increased expression of TLR4 protein] (PMID 24756886)
- the compound inhibits the reaction [titanium dioxide results in decreased expression of TMT1A mRNA] (PMID 31298478)
- Chloroquine inhibits the reaction [the compound inhibits the reaction [[Choline deficiency co-treated with Methionine deficiency] results in increased expression of TNF protein]] (PMID 26498332)
- dorsomorphin inhibits the reaction [the compound inhibits the reaction [Morphine results in increased expression of TNF protein]] (PMID 24756886)
- the compound affects the reaction [Dextran Sulfate affects the expression of TNF protein] (PMID 30844440)
- [the compound co-treated with beta-1,3-glucan] results in increased secretion of TNF protein (PMID 17690738)
- [the compound co-treated with Tetracyclines] inhibits the reaction [Paraquat results in increased expression of TNF protein] (PMID 28090784)
- the compound inhibits the reaction [Acetaminophen results in increased expression of TNF mRNA] (PMID 19014921)
- the compound inhibits the reaction [Aluminum Chloride results in increased secretion of TNF protein] (PMID 35156769)
- the compound inhibits the reaction [Arginine results in increased secretion of TNF protein] (PMID 34423886)
- the compound inhibits the reaction [Benzo(a)pyrene results in increased expression of TNF mRNA] (PMID 28533128, 30165701)
- the compound inhibits the reaction [Calcium Chloride results in increased expression of TNF mRNA] (PMID 21530968)
- the compound inhibits the reaction [Ceruletide results in increased secretion of TNF protein] (PMID 34423886)
- the compound inhibits the reaction [[Choline deficiency co-treated with Methionine deficiency] results in increased expression of TNF mRNA] (PMID 26498332)
- the compound inhibits the reaction [[Choline deficiency co-treated with Methionine deficiency] results in increased expression of TNF protein] (PMID 26498332)
- the compound inhibits the reaction [Dextran Sulfate results in increased expression of TNF mRNA] (PMID 38437956)
- the compound inhibits the reaction [Dextran Sulfate results in increased expression of TNF protein] (PMID 19940103, 20132809, 24548422)
- the compound inhibits the reaction [Dietary Fats results in increased expression of TNF] (PMID 24629563)
- the compound inhibits the reaction [Dietary Fats results in increased expression of TNF mRNA] (PMID 24812660, 26423427)
- the compound inhibits the reaction [Dietary Fats results in increased expression of TNF protein] (PMID 30745416)
- the compound inhibits the reaction [Ethanol results in increased activity of TNF protein] (PMID 21086752)
- the compound inhibits the reaction [lipopolysaccharide, E coli O55-B5 results in increased expression of TNF mRNA] (PMID 24041027)
- the compound inhibits the reaction [lipopolysaccharide, Escherichia coli O111 B4 results in increased expression of TNF mRNA] (PMID 15985724)
- the compound inhibits the reaction [lipopolysaccharide, Escherichia coli O111 B4 results in increased expression of TNF protein] (PMID 24802390)
- the compound inhibits the reaction [[Lipopolysaccharides co-treated with Thioglycolates] results in increased expression of TNF mRNA] (PMID 22698256)
- the compound inhibits the reaction [Lipopolysaccharides results in increased expression of and results in increased secretion of TNF protein] (PMID 22952890)
- the compound inhibits the reaction [Lipopolysaccharides results in increased expression of TNF] (PMID 19689081)
- the compound inhibits the reaction [Lipopolysaccharides results in increased expression of TNF mRNA] (PMID 20188786, 20712904, 22363816)
- the compound inhibits the reaction [Lipopolysaccharides results in increased expression of TNF protein] (PMID 15589480, 20188786, 20712904)
- the compound inhibits the reaction [Lipopolysaccharides results in increased secretion of TNF protein] (PMID 22118570, 22698256, 23973301)
- the compound inhibits the reaction [[Methionine deficiency co-treated with Choline deficiency] results in increased expression of TNF protein] (PMID 30745416)
- the compound inhibits the reaction [Morphine results in increased expression of TNF protein] (PMID 24756886)
- the compound inhibits the reaction [Rotenone results in increased expression of TNF mRNA] (PMID 23593274, 34391968)
- the compound inhibits the reaction [Smoke analog results in increased expression of and results in increased secretion of TNF protein] (PMID 24957013)
- the compound inhibits the reaction [Sodium Glutamate results in increased expression of TNF mRNA] (PMID 28708105)
- the compound inhibits the reaction [Streptozocin results in increased expression of TNF protein] (PMID 39719253)
- the compound inhibits the reaction [Titanium results in increased expression of TNF mRNA] (PMID 26878849)
- the compound inhibits the reaction [Titanium results in increased secretion of TNF protein] (PMID 26878849)
- the compound inhibits the reaction [TNF protein results in increased expression of TRIM63 mRNA] (PMID 24534773)
- the compound inhibits the reaction [TNF protein results in increased expression of TRIM63 protein] (PMID 24534773)
- the compound promotes the reaction [Lipopolysaccharides results in increased expression of TNF mRNA] (PMID 10086329)
- the compound promotes the reaction [Lipopolysaccharides results in increased secretion of TNF protein] (PMID 10086329)
- sirtinol inhibits the reaction [the compound inhibits the reaction [Lipopolysaccharides results in increased secretion of TNF protein]] (PMID 23973301)
- tin protoporphyrin IX inhibits the reaction [the compound inhibits the reaction [lipopolysaccharide, E coli O55-B5 results in increased expression of TNF mRNA]] (PMID 24041027)
- Wortmannin inhibits the reaction [the compound inhibits the reaction [Lipopolysaccharides results in increased expression of and results in increased secretion of TNF protein]] (PMID 22952890)
- Wortmannin inhibits the reaction [the compound inhibits the reaction [Lipopolysaccharides results in increased expression of TNF mRNA]] (PMID 22952890)
- the compound inhibits the reaction [Alprostadil results in increased expression of TNFRSF11B mRNA] (PMID 25677506)
- the compound inhibits the reaction [Alprostadil results in increased secretion of TNFRSF11B protein] (PMID 25677506)
- the compound inhibits the reaction [Dinoprost results in increased expression of and results in increased secretion of TNFRSF11B protein] (PMID 24333336)
- the compound inhibits the reaction [Dinoprost results in increased expression of TNFRSF11B mRNA] (PMID 24333336)
- the compound inhibits the reaction [Prostaglandin D2 results in increased expression of TNFRSF11B mRNA] (PMID 24813642)
- the compound inhibits the reaction [Prostaglandin D2 results in increased secretion of TNFRSF11B protein] (PMID 24813642)
- the compound inhibits the reaction [Lipopolysaccharides results in increased expression of TNFRSF1A protein] (PMID 22025971)
- TNFRSF1B protein results in increased susceptibility to the compound (PMID 21342247)
- the compound inhibits the reaction [norisoboldine inhibits the reaction [TNFSF11 protein results in increased expression of VEGFA mRNA]] (PMID 26221077)
- 1-(4-dimethylaminomethylphenyl)-8,9-dihydro-7H-2,7,9a-benzo(cd)azulen-6-one inhibits the reaction [the compound results in increased acetylation of TP53 protein] (PMID 25533949)
- the compound inhibits the reaction [titanium dioxide results in increased expression of TPMT mRNA] (PMID 31298478)
- the compound inhibits the reaction [Lipopolysaccharides results in increased expression of TRAF6 mRNA] (PMID 22925919)
- the compound inhibits the reaction [Lipopolysaccharides results in increased expression of TRAF6 protein] (PMID 22925919)
- the compound inhibits the reaction [Lipopolysaccharides results in increased ubiquitination of and results in increased activity of TRAF6 protein] (PMID 22925919)
- 6-chloro-2,3,4,9-tetrahydro-1H-carbazole-1-carboxamide inhibits the reaction [the compound inhibits the reaction [Doxorubicin results in increased expression of TRIM63 protein]] (PMID 25665036, 26450947)
- [the compound co-treated with Imiquimod] results in increased expression of TRIM63 mRNA (PMID 25965695)
- the compound inhibits the reaction [Doxorubicin results in increased expression of TRIM63 protein] (PMID 25665036, 26450947)
- sirtinol inhibits the reaction [the compound inhibits the reaction [Doxorubicin results in increased expression of TRIM63 protein]] (PMID 25665036, 26450947)
- the compound inhibits the reaction [titanium dioxide results in increased expression of TRIO mRNA] (PMID 31298478)
- [2-(4-morpholino)ethyl-1-phenylcyclohexane-1-carboxylate co-treated with the compound] affects the acetylation of TRP53 protein (PMID 24885036)
- 4-(4-fluorophenyl)-2-(4-hydroxyphenyl)-5-(4-pyridyl)imidazole inhibits the reaction [the compound results in increased phosphorylation of and results in increased stability of TRP53 protein] (PMID 11245472)
- 6-chloro-2,3,4,9-tetrahydro-1H-carbazole-1-carboxamide inhibits the reaction [the compound inhibits the reaction [Cisplatin results in increased acetylation of TRP53 protein]] (PMID 21593185)
- 6-chloro-2,3,4,9-tetrahydro-1H-carbazole-1-carboxamide inhibits the reaction [the compound inhibits the reaction [Doxorubicin results in increased expression of TRP53 protein]] (PMID 25665036)
- pifithrin inhibits the reaction [6-chloro-2,3,4,9-tetrahydro-1H-carbazole-1-carboxamide inhibits the reaction [the compound inhibits the reaction [Cisplatin results in increased acetylation of TRP53 protein]]] (PMID 21593185)
- the compound inhibits the reaction [Acetaminophen results in increased expression of TRP53 protein] (PMID 25956474)
- the compound inhibits the reaction [Antimycin A results in increased acetylation of TRP53 protein] (PMID 24040102)
- the compound inhibits the reaction [Cisplatin results in increased acetylation of TRP53 protein] (PMID 21593185)
- the compound inhibits the reaction [Doxorubicin results in increased expression of TRP53 protein] (PMID 22763982, 25665036)
- the compound results in increased phosphorylation of and results in increased stability of and results in increased activity of TRP53 protein (PMID 11245472)
- sirtinol inhibits the reaction [the compound inhibits the reaction [Doxorubicin results in increased expression of TRP53 protein]] (PMID 25665036)
- zinc protoporphyrin inhibits the reaction [the compound inhibits the reaction [Doxorubicin results in increased expression of TRP53 protein]] (PMID 22763982)
- the compound inhibits the reaction [titanium dioxide results in decreased expression of TSC22D1 mRNA] (PMID 31298478)
- the compound inhibits the reaction [titanium dioxide results in increased expression of TSC22D3 mRNA] (PMID 31298478)
- the compound inhibits the reaction [sodium arsenite results in increased expression of TWIST1 protein] (PMID 39096306)
- the compound inhibits the reaction [titanium dioxide results in increased expression of TXNIP mRNA] (PMID 31298478)
- the compound inhibits the reaction [alpha-MSH results in increased expression of TYR protein] (PMID 29486182)
- the compound inhibits the reaction [titanium dioxide results in increased expression of UBC mRNA] (PMID 31298478)
- dorsomorphin inhibits the reaction [the compound results in increased expression of UCP1 protein] (PMID 25761413)
- [the compound co-treated with Oxygen deficiency] results in increased expression of UCP2 protein (PMID 21113404)
- the compound inhibits the reaction [Benzo(a)pyrene results in increased expression of UCP2 mRNA] (PMID 28533128)
- [the compound co-treated with Quercetin co-treated with Phytic Acid] results in increased expression of UCP3 mRNA (PMID 18657603)
- the compound inhibits the reaction [lipopolysaccharide, E coli O55-B5 results in decreased expression of UQCRC1 protein] (PMID 24041027)
- tin protoporphyrin IX inhibits the reaction [the compound inhibits the reaction [lipopolysaccharide, E coli O55-B5 results in decreased expression of UQCRC1 protein]] (PMID 24041027)
- tin protoporphyrin IX inhibits the reaction [the compound results in increased expression of UQCRC1 protein] (PMID 24041027)
- the compound inhibits the reaction [Dietary Fats affects the expression of USP18 mRNA] (PMID 17086191)
- the compound inhibits the reaction [titanium dioxide results in increased expression of USP36 mRNA] (PMID 31298478)
- the compound inhibits the reaction [titanium dioxide results in decreased expression of USP47 mRNA] (PMID 31298478)
- 6-chloro-2,3,4,9-tetrahydro-1H-carbazole-1-carboxamide inhibits the reaction [the compound inhibits the reaction [Doxorubicin results in increased expression of USP7 protein]] (PMID 25665036)
- the compound inhibits the reaction [Doxorubicin results in increased expression of USP7 protein] (PMID 25665036)
- sirtinol inhibits the reaction [the compound inhibits the reaction [Doxorubicin results in increased expression of USP7 protein]] (PMID 25665036)
- Fluorouracil promotes the reaction [the compound results in decreased expression of VASP protein] (PMID 25936796)
- the compound promotes the reaction [Fluorouracil results in decreased expression of VASP protein] (PMID 25936796)
- the compound inhibits the reaction [[Oxygen deficiency co-treated with Glucose deficiency] results in increased expression of VDAC1 protein] (PMID 25488258)
- VDAC1 protein results in decreased susceptibility to the compound (PMID 25488258)
- Fluorouracil promotes the reaction [the compound results in decreased expression of VEGFA protein] (PMID 25936796)
- [the compound co-treated with Praziquantel] results in decreased expression of VEGFA mRNA (PMID 24818384)
- [the compound co-treated with Praziquantel] results in decreased expression of VEGFA protein (PMID 24818384)
- the compound inhibits the reaction [Calcium Chloride results in increased expression of VEGFA mRNA] (PMID 21530968)
- the compound inhibits the reaction [Doxorubicin results in decreased expression of VEGFA protein] (PMID 36925030)
- the compound inhibits the reaction [Ethanol results in increased activity of VEGFA protein] (PMID 21086752)
- the compound inhibits the reaction [Streptozocin results in increased expression of VEGFA protein] (PMID 22058332, 39719253)
- the compound promotes the reaction [Fluorouracil results in decreased expression of VEGFA protein] (PMID 25936796)
- the compound inhibits the reaction [titanium dioxide results in increased expression of VNN1 mRNA] (PMID 31298478)
- the compound inhibits the reaction [titanium dioxide results in increased expression of WFDC21 mRNA] (PMID 31298478)
- [Dietary Fats co-treated with the compound] results in increased expression of WNT10B mRNA (PMID 29197120)
- 6-chloro-2,3,4,9-tetrahydro-1H-carbazole-1-carboxamide inhibits the reaction [the compound results in decreased expression of WNT3A mRNA] (PMID 29990529)
- the compound inhibits the reaction [Sodium Fluoride results in increased expression of WNT3A protein] (PMID 36063856)
- [Dietary Fats co-treated with the compound] results in increased expression of WNT5B mRNA (PMID 29197120)
- the compound inhibits the reaction [titanium dioxide results in increased expression of ZFP36 mRNA] (PMID 31298478)
- the compound inhibits the reaction [titanium dioxide results in increased expression of ZFP9 mRNA] (PMID 31298478)

Effects on cell and tissue processes:
- the compound inhibits the reaction [Isoflurane affects activation of cysteine-type endopeptidase activity involved in apoptotic process], in Neurons, Cells, Cultured (PMID 23922164)
- the compound inhibits the reaction [AGT protein modified form results in increased activation of protein kinase B activity], in Heart (PMID 25394677)
- the compound inhibits the reaction [IGF1 protein results in increased activation of protein kinase B activity], in Myocytes, Cardiac, Cells, Cultured (PMID 25394677)
- the compound inhibits the reaction [TNF protein results in decreased activation of protein kinase B activity], in Muscle Fibers, Skeletal, Cell Line (PMID 24534773)
- the compound results in decreased activation of protein kinase B activity, in Colon, Intestinal Mucosa (PMID 25280562)
- the compound affects adipose tissue development (PMID 24722352)
- the compound inhibits the reaction [Buthionine Sulfoximine results in increased adipose tissue development], in 3T3-L1 Cells (PMID 21520053)
- the compound promotes the reaction [[Rotenone co-treated with Antimycin A] results in decreased aerobic respiration], in Intestinal Mucosa, Cell Line (PMID 26187750)
- the compound promotes the reaction [[TNF protein co-treated with Cycloheximide] results in decreased aerobic respiration], in Intestinal Mucosa, Cell Line (PMID 26187750)
- the compound results in decreased aerobic respiration, in Intestinal Mucosa, Cell Line (PMID 26187750)
- the compound inhibits the reaction [Cisplatin results in increased alkaline phosphatase activity], in Liver (PMID 28606469)
- [bisphenol A co-treated with the compound co-treated with Corn Oil] affects amino acid metabolic process, in Plasma (PMID 36432690)
- [[bisphenol A co-treated with the compound co-treated with Corn Oil] affects amino acid metabolic process] which results in decreased abundance of Asparagine, in Plasma (PMID 36432690)
- [[bisphenol A co-treated with the compound co-treated with Corn Oil] affects amino acid metabolic process] which results in decreased abundance of Glutamic Acid, in Plasma (PMID 36432690)
- [[bisphenol A co-treated with the compound co-treated with Corn Oil] affects amino acid metabolic process] which results in decreased abundance of Leucine, in Plasma (PMID 36432690)
- [[bisphenol A co-treated with the compound co-treated with Corn Oil] affects amino acid metabolic process] which results in decreased abundance of Norleucine, in Plasma (PMID 36432690)
- [[bisphenol A co-treated with the compound co-treated with Corn Oil] affects amino acid metabolic process] which results in decreased abundance of Taurine, in Plasma (PMID 36432690)
- [[bisphenol A co-treated with the compound co-treated with Corn Oil] affects amino acid metabolic process] which results in decreased abundance of Threonine, in Plasma (PMID 36432690)
- the compound inhibits the reaction [[[sodium arsenate results in increased abundance of Arsenic] which affects amino acid metabolic process] which results in decreased abundance of Arginine], in Plasma (PMID 37759824)
- the compound inhibits the reaction [[[sodium arsenate results in increased abundance of Arsenic] which affects amino acid metabolic process] which results in decreased abundance of Glycine], in Plasma (PMID 37759824)
- the compound inhibits the reaction [[[sodium arsenate results in increased abundance of Arsenic] which affects amino acid metabolic process] which results in decreased abundance of Isoleucine], in Plasma (PMID 37759824)
- the compound inhibits the reaction [[[sodium arsenate results in increased abundance of Arsenic] which affects amino acid metabolic process] which results in decreased abundance of Leucine], in Plasma (PMID 37759824)
- the compound inhibits the reaction [[[sodium arsenate results in increased abundance of Arsenic] which affects amino acid metabolic process] which results in decreased abundance of Lysine], in Plasma (PMID 37759824)
- the compound inhibits the reaction [[[sodium arsenate results in increased abundance of Arsenic] which affects amino acid metabolic process] which results in decreased abundance of Methionine], in Plasma (PMID 37759824)
- the compound inhibits the reaction [[[sodium arsenate results in increased abundance of Arsenic] which affects amino acid metabolic process] which results in decreased abundance of methionine sulfoxide], in Plasma (PMID 37759824)
- the compound inhibits the reaction [[[sodium arsenate results in increased abundance of Arsenic] which affects amino acid metabolic process] which results in decreased abundance of Taurine], in Plasma (PMID 37759824)
- the compound inhibits the reaction [[[sodium arsenate results in increased abundance of Arsenic] which affects amino acid metabolic process] which results in decreased abundance of Threonine], in Plasma (PMID 37759824)
- the compound inhibits the reaction [Doxorubicin results in decreased antral ovarian follicle growth], in Ovarian Follicle (PMID 36925030)
- 6-chloro-2,3,4,9-tetrahydro-1H-carbazole-1-carboxamide inhibits the reaction [the compound inhibits the reaction [Doxorubicin results in increased apoptotic process]], in Muscles (PMID 26450947)
- acadesine promotes the reaction [the compound results in increased apoptotic process], in 3T3-L1 Cells (PMID 22137261)
- benzoylcarbonyl-aspartyl-glutamyl-valyl-aspartyl-fluoromethyl ketone inhibits the reaction [the compound results in increased apoptotic process], in 3T3-L1 Cells (PMID 22137261)
- benzyloxycarbonyl-leucyl-glutamyl-histidyl-aspartic acid fluoromethyl ketone inhibits the reaction [the compound results in increased apoptotic process], in 3T3-L1 Cells (PMID 22137261)
- BIRC5 protein affects the reaction [the compound results in increased apoptotic process], in 3T3-L1 Cells (PMID 22137261)
- [FOXO1 protein co-treated with FOXO4 protein co-treated with FOXO3 protein] affects the reaction [the compound inhibits the reaction [Antimycin A results in increased apoptotic process]], in Myoblasts, Cell Line (PMID 24040102)
- MIR137 mRNA affects the reaction [the compound results in increased apoptotic process], in Brain, Cell Line, Tumor (PMID 25505154)
- the compound inhibits the reaction [Antimycin A results in increased apoptotic process], in Myoblasts, Cell Line (PMID 24040102)
- the compound inhibits the reaction [Dietary Fats results in increased apoptotic process], in Liver, Hepatocytes (PMID 23832548)
- the compound inhibits the reaction [Doxorubicin results in increased apoptotic process], in Myocytes, Cardiac (PMID 22763982)
- the compound inhibits the reaction [Doxorubicin results in increased apoptotic process], in Muscles (PMID 26450947)
- the compound inhibits the reaction [[Doxorubicin results in increased apoptotic process] which results in increased cleavage of CASP3 protein], in Ovarian Follicle (PMID 36925030)
- the compound inhibits the reaction [glyoxylic acid results in increased apoptotic process], in Kidney (PMID 34333021)
- the compound inhibits the reaction [Hydrogen Peroxide results in increased apoptotic process], in Myoblasts, Cell Line (PMID 24040102)
- the compound inhibits the reaction [hydroquinone results in increased apoptotic process], in Hepatocytes, Cells, Cultured (PMID 23202692)
- the compound inhibits the reaction [[Oxygen deficiency co-treated with Glucose deficiency] results in increased apoptotic process], in Cerebral Cortex, Neurons, Cells, Cultured (PMID 24682241)
- the compound inhibits the reaction [Pyruvaldehyde results in increased apoptotic process], in Blastocyst Inner Cell Mass (PMID 21793156)
- the compound inhibits the reaction [[Tetrachlorodibenzodioxin co-treated with AHR protein] results in increased apoptotic process], in Cerebellar Cortex, Neurons, Cells, Cultured (PMID 21534955)
- the compound inhibits the reaction [Tetrachlorodibenzodioxin results in increased apoptotic process], in Thymocytes (PMID 20715097)
- the compound inhibits the reaction [Tetrachlorodibenzodioxin results in increased apoptotic process], in Thymus Gland (PMID 20715097)
- the compound inhibits the reaction [Tetrachlorodibenzodioxin results in increased apoptotic process], in Liver (PMID 20715097)
- the compound inhibits the reaction [Tetrachlorodibenzodioxin results in increased apoptotic process], in Lung (PMID 20715097)
- the compound promotes the reaction [Temozolomide results in increased apoptotic process], in Embryo, Mammalian, Fibroblasts (PMID 22530672)
- the compound promotes the reaction [Wortmannin results in increased apoptotic process], in 3T3-L1 Cells (PMID 25603053)
- the compound results in increased apoptotic process, in Islets of Langerhans (PMID 17138562)
- the compound results in increased apoptotic process, in Urinary Bladder, Cell Line, Tumor (PMID 24587049)
- the compound results in increased apoptotic process, in Brain, Cell Line, Tumor (PMID 25505154)
- the compound results in increased apoptotic process, in 3T3-L1 Cells (PMID 22137261, 25603053)
- the compound results in increased apoptotic process, in Embryo, Mammalian, Fibroblasts (PMID 22530672)
- the compound results in increased apoptotic process, in Adipocytes, Cells, Cultured (PMID 25603053)
- the compound results in increased apoptotic process, in Liver, Cell Line, Tumor (PMID 26623679)
- SIRT1 mutant form inhibits the reaction [the compound inhibits the reaction [Antimycin A results in increased apoptotic process]], in Myoblasts, Cell Line (PMID 24040102)
- SIRT1 protein affects the reaction [the compound results in increased apoptotic process], in 3T3-L1 Cells (PMID 22137261)
- sirtinol inhibits the reaction [the compound inhibits the reaction [Doxorubicin results in increased apoptotic process]], in Muscles (PMID 26450947)
- TRP53 mutant form promotes the reaction [the compound inhibits the reaction [Antimycin A results in increased apoptotic process]], in Myoblasts, Cell Line (PMID 24040102)
- TSC1 protein affects the reaction [the compound promotes the reaction [Temozolomide results in increased apoptotic process]], in Embryo, Mammalian, Fibroblasts (PMID 22530672)
- Wortmannin promotes the reaction [the compound results in increased apoptotic process], in 3T3-L1 Cells (PMID 22137261)
- zinc protoporphyrin inhibits the reaction [the compound inhibits the reaction [Doxorubicin results in increased apoptotic process]], in Myocytes, Cardiac (PMID 22763982)
- the compound inhibits the reaction [[Acrolein affects arachidonic acid metabolic process] which results in increased abundance of 12-Hydroxy-5,8,10,14-eicosatetraenoic Acid], in Insulin-Secreting Cells, Cell Line (PMID 34813903)
- the compound inhibits the reaction [[Acrolein affects arachidonic acid metabolic process] which results in increased abundance of 5-hydroxy-6,8,11,14-eicosatetraenoic acid], in Insulin-Secreting Cells, Cell Line (PMID 34813903)
- the compound inhibits the reaction [[Aluminum Chloride results in increased astrocyte activation] which results in increased expression of GFAP protein], in Cerebral Cortex, Astrocytes (PMID 34614429)
- NFE2L2 protein affects the reaction [the compound inhibits the reaction [HMGB1 protein results in decreased ATP biosynthetic process]], in Lung, Endothelial Cells, Cells, Cultured (PMID 25979658)
- the compound affects the reaction [Dietary Fats affects ATP hydrolysis activity], in Heart (PMID 27260466)
- the compound inhibits the reaction [triptolide results in decreased ATP hydrolysis activity], in Testis (PMID 29723566)
- the compound inhibits the reaction [[Cadmium affects ATP metabolic process] which results in decreased abundance of Adenosine Triphosphate], in Kidney Tubules, Cell Line, Transformed, Mitochondria (PMID 28286268)
- SIRT3 protein affects the reaction [the compound inhibits the reaction [[Cadmium affects ATP metabolic process] which results in decreased abundance of Adenosine Triphosphate]], in Kidney Tubules, Cell Line, Transformed, Mitochondria (PMID 28286268)
- the compound promotes the reaction [Ethanol results in increased autophagosome], in Hepatocytes, Cells, Cultured (PMID 24095927)
- AM 251 inhibits the reaction [the compound inhibits the reaction [Carrageenan results in increased behavioral response to chemical pain]], in Animal Structures, Foot (PMID 30763598)
- anandamide promotes the reaction [the compound inhibits the reaction [Carrageenan results in increased behavioral response to chemical pain]], in Animal Structures, Foot (PMID 30763598)
- clocinnamox inhibits the reaction [the compound inhibits the reaction [Carrageenan results in increased behavioral response to chemical pain]], in Animal Structures, Foot (PMID 30763598)
- JZL 184 promotes the reaction [the compound inhibits the reaction [Carrageenan results in increased behavioral response to chemical pain]], in Animal Structures, Foot (PMID 30763598)
- methyl arachidonylfluorophosphonate promotes the reaction [the compound inhibits the reaction [Carrageenan results in increased behavioral response to chemical pain]], in Animal Structures, Foot (PMID 30763598)

Compound: Resveratrol (MeSH D000077185)
